Organism: Mycobacterium marinum (strain ATCC BAA-535 / M)

Member: Acyl carrier protein MmaB, gene mmaB (MMAR_0257), UniProt B2HKM0
  Cofactors: pantetheine 4'-phosphate
  Function: Acyl-carrier protein (ACP) involved in the biosynthesis of a unique class of isonitrile lipopeptides (INLPs) that seem to play a role in metal acquisition in M.marinum. Is the dedicated ACP for the loading of activated acyl groups catalyzed by MmaC.
  Evidence for the pathway: curator inference

Pathway: fatty acid metabolism (lipid metabolism) in Mycobacterium marinum (strain ATCC BAA-535 / M).
